Pathway figure: Molecular mechanisms promoting BBB disruption and transmigration in BCBM
Paper: Breast cancer brain metastasis: from molecular insights to therapeutic innovation. Xiaoxi Han, et al. Front Immunol. 2026 Mar 27;17(NA). PMC13066322, F2
Automatic matches of the figure's words to Homo sapiens gene names (unchecked): MMP9, HBEGF, ST6GALNAC5, ENPP1, SEMA4D, LCN2, EGFR, CDH5, CDH2, ATF6, GBP1

Caption: Molecular mechanisms promoting BBB disruption and transmigration in BCBM. Breast cancer cells disrupt the BBB through coordinated actions of secreted factors, EVs, and non coding RNAs. Tumor derived LCN2 cooperates with MMP9 to remodel the ECM and promote EMT. ENPP1 interferes with endothelial insulin signaling and alters the AKT-GSK3β-β catenin pathway, leading to junctional destabilization. Hypoxia driven EVs enriched in ITGB3 activate VEGFR2 signaling and induce angiopoietin 2 expression, promoting angiogenesis and vascular permeability. Exosomal miR105 and lncRNA GS1 600G8.5 disrupt tight junction proteins including ZO-1, claudin-5 and N cadherin, whereas migrasome mediated ATF6 signaling reduces VE cadherin expression. Additional mediators including HBEGF, ST6GALNAC5, SEMA4D, GBP1 and CAFs further facilitate tumor cell transmigration across the barrier and promote brain metastasis formation
